IRS1 (insulin receptor substrate 1)
Signalling relations curated in SPIKE. Organism: Homo sapiens.

- Member of: IRS [cytosol] (family)
- Upstream: MIR223 inhibits (-) IRS1. Western blot [La Rocca 2009, PMID 19502786]
- Upstream: MIR217 inhibits (-) IRS1. Western blot [La Rocca 2009, PMID 19502786]
- Upstream: MIR96 inhibits (-) IRS1. Western blot [La Rocca 2009, PMID 19502786]
- Upstream: JAK1 activates (+) IRS1 by phosphorylation [Demoulin 1996, PMID 8756628] [Johnston 1995, PMID 7499365] [Zhou 2001, PMID 11591769] [Yin 1995, PMID 7544789]
- Upstream: MIR126 inhibits (-) IRS1. Luciferase activity assay [Zhang 2008, PMID 18834857]
- Upstream: MAPK8 inhibits (-) IRS1 by phosphorylation [Aguirre 2000, PMID 10722755] [Jaeschke 2004, PMID 15314024]
- Upstream: ERK inhibits (-) IRS1 by dephosphorylation [Gao 2003, PMID 12714600] [Engelman 2000, PMID 11043572]
- Upstream: FES activates (+) IRS1 by phosphorylation [Jiang 2000, PMID 10856136]
- Upstream: JAK3 activates (+) IRS1 by phosphorylation [Yin 1995, PMID 7544789]
- Upstream: IGF1 inhibits (-) the regulation of ATM by IRS1 by physical interaction, acting on IRS1 [Jeon 2008, PMID 18762365]
- Upstream: ABL1 activates (+) IRS1 by phosphorylation [ 0, PMID 12560071] [Colicelli 2010, PMID 20841568]
- Upstream: MIR145 inhibits (-) IRS1 [Shi 2007, PMID 17827156]
- Upstream: INSR activates (+) IRS1 by phosphorylation [Lerner-Marmarosh 2005, PMID 15870194]
- Downstream: IRS1 activates (+) ATM by physical interaction [Jeon 2008, PMID 18762365]
- Interacts with: ERBB2 [PMID 16273093]; ALK (Y2H) [PMID 17145710]; SFN [PMID 15778465]; EGFR [PMID 16273093]; IL4R [PMID 8124718]; PTPN11 [PMID 11788580]; PTPN1 [PMID 11579209]; YWHAE (Y2H) [PMID 9111084]; PIK3R2 [PMID 7499365]; PIK3CA (IP) [PMID 16150444]; PIK3R1 [PMID 7499365, 16150444]; JAK3 [PMID 7499365]; JAK1 [PMID 7499365]; GRB2 [PMID 7862167]; INSR (Y2H) [PMID 8662806, 17145710]